Caption: Schematic representation of Notch1 signaling pathway in adult rat brain.
Paper: MRI detects protective effects of DAPT treatment with modulation of microglia/macrophages at subacute and chronic stages following cerebral ischemia. Xiao-Zhu Hao, et al. Mol Med Rep. 2017 Oct;16(4):4493-4500. PMC5647009, F1
Pathway figure: Notch1 signaling pathway in adult rat brain
